Pathway figure: Ratio of transcripts and metabolite levels in the glutathione-ascorbate cycle and the glutathione peroxidase cycle in Gb and Gh fiber
Paper: Metabolomic and transcriptomic insights into how cotton fiber transitions to secondary wall synthesis, represses lignification, and prolongs elongation. John R. Tuttle, et al. BMC Genomics. 2015;16(1):477. PMC4482290, Fig. 10
Text mining of the figure suggests these Homo sapiens genes: GPX6, GPX1, APEX1, GPX5, GPX7, GPX3, GPX8, GSR, GPX2, GPX4

Caption: Ratio of transcripts and metabolite levels in the glutathione-ascorbate cycle and the glutathione peroxidase cycle in Gb and Gh fiber. The pathway is adapted from []. Metabolites: Graphs show the level of detected metabolites across DPA in Gb (grey bars) and Gh (white bars) fiber, with each X-axis tick representing 10, 15, 18, 21, or 28 DPA. The Y-axis shows the scaled imputed means for metabolite concentrations, with the maximum value shown numerically at the top. The detected metabolites are indicated by chemical structures, except for NAD+ that was omitted for clarity Oxidized or reduced glutathione are indicated with the subscripts ‘ox’ or ‘red’. Asterisks indicate a significant difference in the cross-genotype comparison (p ≤ 0.05). Ratios of transcripts: The heat maps show the ratio of expression of different loci in Gb vs Gh fiber, with each DPA represented on the horizontal. Each row represents a different gene, portrayed in the same order for each gene type as in Fig. . Enzyme names putatively corresponding to the transcripts are shown adjacent to reaction arrows. Forward or reverse reactions are indicated by solid or dashed lines. All of the transcripts shown had a significantly different expression level between Gh and Gb fiber on at least one DPA, except where NS is shown in two cases
